A biochemical reaction

## Equation
S-Adenosyl-L-methionine + Protein C-terminal S-farnesyl-L-cysteine <=> S-Adenosyl-L-homocysteine + Protein C-terminal S-farnesyl-L-cysteine methyl ester

## Compounds
* S-Adenosyl-L-methionine (C00019, C15H22N6O5S)
* S-Adenosyl-L-homocysteine (C00021, C14H20N6O5S)
* Protein C-terminal S-farnesyl-L-cysteine (C04506, C20H33N2O3SR(C2H2NOR)n)
* Protein C-terminal S-farnesyl-L-cysteine methyl ester (C04748, C21H35N2O3SR(C2H2NOR)n)

## Substrate-product pairs
* S-Adenosyl-L-methionine / S-Adenosyl-L-homocysteine (RC00003)
* Protein C-terminal S-farnesyl-L-cysteine / Protein C-terminal S-farnesyl-L-cysteine methyl ester (RC00460)

## Pathways
* Terpenoid backbone biosynthesis (map00900)
* Biosynthesis of secondary metabolites (map01110)

This reaction is S-adenosyl-L-methionine:protein-C-terminal-S-farnesyl-L-cysteine O-methyltransferase.
KEGG reaction R04496

## Enzymes
* protein-S-isoprenylcysteine O-methyltransferase (EC 2.1.1.100)

## Orthologs
* protein-S-isoprenylcysteine O-methyltransferase (ICMT, STE14, K00587): human ICMT; budding yeast STE14; Arabidopsis ATSTE14B, STE14A

## Cross-references
* RHEA: 21675
